MNXR202314: reaction in the MetaNetX namespace

Reaction: (9Z,12Z,15Z)-octadecatrienoate (MNXM1108303) + O2 (MNXM735438) = (10R)-hydroperoxy-(8E,12Z,15Z)-octadecatrienoate (MNXM1378790)
Mass and charge balanced.
Compounds:
- (9Z,12Z,15Z)-octadecatrienoate (MNXM1108303; chebi:32387), C18H29O2, charge -1, SMILES CC/C=C\C/C=C\C/C=C\CCCCCCCC(=O)[O-]
- O2 (MNXM735438; chebi:15379), O2, charge 0, SMILES O=O
- (10R)-hydroperoxy-(8E,12Z,15Z)-octadecatrienoate (MNXM1378790; chebi:194405), C18H29O4, charge -1, SMILES CC/C=C\C/C=C\C[C@H](/C=C/CCCCCCC(=O)[O-])OO

The same reaction in each source database:
- Rhea 75643: (9Z,12Z,15Z)-octadecatrienoate + O2 = (10R)-hydroperoxy-(8E,12Z,15Z)-octadecatrienoate
